EC 4.2.1.1: carbonic anhydrase (BRENDA) (part 1 of 30)
Reaction: H2CO3 = CO2 + H2O
Class: Lyases > Carbon-oxygen lyases > Hydro-lyases
Synonyms: (CA) XIV, AaCA1, alpha class carbonic anhydrase, alpha-CA, alpha-carbonic anhydrase, alpha-class carbonic anhydrase, alpha-type carbonic anhydrase, alphaCA, alphaCA1, anhydrase, BCA II, bCA IV, BCAII, BCAIIGln253Cys, beta-CA, beta-carbonic anhydrase, beta-class carbonic anhydrase, betaCA, betaCA1, bovine carbonic anhydrase II, bsCA I, bsCA II, CA, CA 1, CA 3, CA I, CA II, CA III, CA IV, CA IX, CA VA, CA VB, CA VI, CA VII, CA VIII, CA XII, CA XIII, CA XIV, Ca XV, CA-I, CA-II, CA-III, CA-IX, CA-VA, CA-VB, CA-VI, CA-VII, CA-XII, CA-XIV, CA1, CA14x, CA2, CA3, CA9, CAA1, CAA2, Cab, cab-type beta-class carbonic anhydrase, cadmium carbonic anhydrase, CAH3, CAH7, CAH8, CAI, CAII, CAIII, CAIV, CAIX, Cam, CamH, Can2, CaNce103, carbonate anhydrase, Carbonate dehydratase, carbonate dehydratase I, carbonate dehydratase III, Carbonate dehydratase IX, Carbonate dehydratase VA, Carbonate dehydratase VB, Carbonate dehydratase VI, Carbonate dehydratase VII, Carbonate dehydratase XII, Carbonate dehydratase XIV, carbonate hydro-lyase, carbonate hydrolase, carbonate hydrolyase, carbonic acid anhydrase, carbonic anhydrase, carbonic anhydrase 1, carbonic anhydrase 14, carbonic anhydrase 2, carbonic anhydrase 3, carbonic anhydrase cambialistic enzyme, carbonic anhydrase I, carbonic anhydrase I (CA I) Michigan 1, carbonic anhydrase II, carbonic anhydrase III, carbonic anhydrase isozyme I, carbonic anhydrase isozyme II, carbonic anhydrase isozyme III, carbonic anhydrase isozyme IV, carbonic anhydrase isozyme IX, carbonic anhydrase IV, carbonic anhydrase IX, carbonic anhydrase type III, carbonic anhydrase V, carbonic anhydrase VI, carbonic anhydrase VII, carbonic anhydrase XII, carbonic anhydrase XIII, carbonic anhydrase XIV, carbonic anhydrase XV, carbonic anhydrase-I, carbonic anhydrase-II, carbonic anhydrase-related protein, carbonic anhydrase-related protein VIII, carbonic dehydratase, carboxyanhydrase, CARP, CAS1, CAS2, CasCAc, CasCAg, CAV, CAXII, CcmM, CDCA1, chloroplast carbonic anhydrase, clCA, CO2 hydrase, CO2 hydratase, CPB, CsoSCA, CynT2, cytoplasmic carbonic anhydrase, Dca, dCA I, dCA II, dCAII, dehydratase, carbonate, diatom carbonic anhydrase, Dsp-aCAopt sp., E84A MTCA, eCA, ECCA, erythrocyte carbonic anhydrase, external carbonic anhydrase, extracellular carbonic anhydrase, FbiCA 1, gamma-CA, gamma-carbonic anhydrase, gamma-class carbonic anhydrase, gammaCA, H216N ATCA, H64A HCA II, HC II, HCA, hCA I, HCA II, hCA III, hCA IV, hCA IX, hCA VA, hCA VB, hCA VI, hCA VII, hCA XII, hCA XIV, hCA XIV catalytic domain, HCA-I, HCA-II, hCAII, HICA, HP1186, hpalphaCA, hpbetaCA, human carbonic anhydrase, human carbonic anhydrase I, human carbonic anhydrase II, human carbonic anhydrase III, human carbonic anhydrase isoenzyme I, human carbonic anhydrase isoenzyme II, human carbonic anhydrase IX, human carbonic anhydrase XII, Ice-CA, isozyme CA II, isozyme CA IV, LdcCA, lwCA, mCA V, mCA XIII, Membrane antigen MN, MG-CA, More, Nce103, NGCA, NstCcmM209, OEC33 protein, P54/58N, PgiCA, plant-type (beta-class) carbonic anhydrase, pMW1, PtCA1, RCC-associated antigen G250, Renal cell carcinoma-associated antigen G250, RT erythrocyte CA, Rv1284, SABP3, Salivary carbonic anhydrase, SazCA, scCA, Secreted carbonic anhydrase, secretory carbonic anhydrase, SspCA, STPCA, STPCA-2, TCAb, TCAc, TcCA, tobacco salicylic acid-binding protein 3, Tumor antigen HOM-RCC-3.1.3, TWCA1, TweCA, VchCA
MetaCyc pathways: 3-hydroxypropanoate cycle; 3-hydroxypropanoate/4-hydroxybutanate cycle; C4 photosynthetic carbon assimilation cycle, NAD-ME type; C4 photosynthetic carbon assimilation cycle, NADP-ME type; C4 photosynthetic carbon assimilation cycle, PEPCK type; CO2 fixation into oxaloacetate (anaplerotic); carbon disulfide oxidation I (anaerobic); carbon disulfide oxidation II (aerobic); carbon disulfide oxidation III (metazoa); cyanate degradation; gluconeogenesis II (Methanobacterium thermoautotrophicum); glyoxylate assimilation; thiocyanate degradation II

Fernley, R.T.; Coghlan, J.P.; Wright, R.D. Purification and characterization of a high-Mr carbonic anhydrase from sheep parotid gland (1988), Biochem. J., 249, 201-207.
Organisms: Ovis aries
Protein: high-MW carbonic anhydrase
Substrates and products: CO2 + H2O -> H2CO3
Metals and ions: Zinc (0.8 gatom of zinc per protein subunit)
Source tissue: parotid gland
Post-translational modification: side-chain modification (glycoprotein)
Subunits: x * 45000, SDS-PAGE; x * 36000, SDS-PAGE after deglycosylation with N-glycanase
Molecular weight: 36000 Da (x * 36000, SDS-PAGE after deglycosylation with N-glycanase); 45000 Da (x * 45000, SDS-PAGE); 540000 Da (gel filtration)

Murakami, H.; Sly, W.S. Purification and characterization of human salivary carbonic anhydrase (1987), J. Biol. Chem., 262, 1382-1388.
Organisms: Homo sapiens
Protein: carbonic anhydrase IV
Substrates and products: CO2 + H2O -> H2CO3
Inhibitors (-): acetazolamide; I- (NaI; weak); methazolamide; insensitive to bromopyruvate; NaCl (weak); sulfanilamide
Source tissue: saliva
Post-translational modification: side-chain modification (glycoprotein); side-chain modification (N-linked oligosaccharides of the complex type)
Subunits: x * 42000, SDS-PAGE; x * 39000, SDS-PAGE after partial digestion with glucosidase
Molecular weight: 39000 Da (x * 39000, SDS-PAGE after partial digestion with glucosidase); 42000 Da (x * 42000, SDS-PAGE)

Engberg, P.; Millqvist, E.; Pohl, G.; Lindskog, S. Purification and some properties of carbonic anhydrase from bovine skeletal muscle (1985), Arch. Biochem. Biophys., 241, 628-638.
Organisms: Bos taurus
Protein: carbonic anhydrase III
Substrates and products: CO2 + H2O -> H2CO3
Inhibitors (-): acetazolamide (weak); CN- (KCN); I- (KI; weak); N3-; Na2S; NaCl; OCN- (i.e. cyanate, , KOCN); SCN- (KSCN, weak)
KM: 9 mM for CO2
Source tissue: muscle (skeletal muscle)
Subunits: x * 30000, SDS-PAGE
Molecular weight: 30000 Da (x * 30000, SDS-PAGE)
pH stability: 4.8-11.4 (20°C, 30 min, stable)
Thermal stability: 50 °C (pH 7.0, stable for at least 30 min)

Pullan, L.M.; Noltmann, E.A. Purification and properties of pig muscle carbonic anhydrase III (1985), Biochim. Biophys. Acta, 839, 147-154.
Organisms: Sus scrofa
Substrates and products: CO2 + H2O -> H2CO3; acetate esterase activity; p-nitrophenyl phosphatase
KM: 83 mM for CO2
Source tissue: muscle
Subunits: x * 30000, SDS-PAGE
Molecular weight: 30000 Da (x * 30000, SDS-PAGE)

Kararli, T.; Silverman, D.N. Inhibition of the hydration of CO2 catalyzed by carbonic anhydrase III from cat muscle (1985), J. Biol. Chem., 260, 3484-3489.
Organisms: Felis catus
Protein: carbonic anhydrase III
Reaction and mechanism: H2CO3 = CO2 + H2O (carbonic anhydrase III is limited in rate by a step occuring outside the actual interconversion of CO2 and HCO3- and involving a change in bonding to hydrogen exchangeable with solvent water)
Substrates and products: CO2 + H2O -> H2CO3
Inhibitors (-): I- (uncompetitive at pH 6.0, mixed type at higher pH-values); N3- (NaN3, uncompetitive at pH 6.0, mixed type at higher pH-values)
kcat: 2000 s-1 for CO2 (pH 6-8); 10000 s-1 for CO2 (above pH 8)
Source tissue: muscle

Gill, S.R.; Fedorka-Cray, P.J.; Tweten, R.K.; Sleeper, B.P. Purification and properties of the carbonic anhydrase of Rhodospirillum (1984), Arch. Microbiol., 138, 113-118.
Organisms: Rhodospirillum rubrum
Substrates and products: CO2 + H2O -> H2CO3
Metals and ions: Zinc (required for activity and stability)
Inhibitors (-): acetazolamide; CN-; DTNB; I- (NaI); imidazole; iodoacetate; N3-; o-Iodosobenzoate; phenyl methyl sulfonyl fluoride; pyridoxal 5'-phosphate; Rose bengal; sulfanilamide
KM: 80 mM for CO2
Localisation: cytoplasm
Subunits: dimer (2 * 14000, SDS-PAGE); hexamer (6 * 27000, SDS-PAGE)
Molecular weight: 14000 Da (2 * 14000, SDS-PAGE); 27000 Da (sucrose density gradient centrifugation); 30000 Da (gel filtration)
pH optimum: 7.5
Storage: -70°C, in presence of Zn2+ and 50% glycerol, stable for 3 months

Breiner Feldstein, J.; Silverman, D.N. Purification and characterization of carbonic anhydrase from the saliva of the rat (1984), J. Biol. Chem., 259, 5447-5453.
Organisms: Rattus norvegicus
Substrates and products: CO2 + H2O -> H2CO3
Inhibitors (-): methazolamide; sulfanilamide
KM: 4.2 mM for CO2
kcat: 58300 s-1 for CO2
Source tissue: saliva
Post-translational modification: side-chain modification (high mannose oligosaccharides)
Subunits: x * 46000, SDS-PAGE
Molecular weight: 46000 Da (x * 46000, SDS-PAGE)

Siffert, W.; Gros, G. Carbonic anhydrase in human platelets (1984), Biochem. J., 217, 727-730.
Organisms: Homo sapiens
Substrates and products: CO2 + H2O -> H2CO3
Inhibitors (-): ethoxyzolamide
KM: 1 mM for CO2
kcat: 130000 s-1 for CO2
Source tissue: platelet

Jones, G.L.; Shaw, D.C. Purification, properties, partial sequence and evolutionary relationships of marsupial erythrocyte carbonic anhydrase (1982), Biochim. Biophys. Acta, 709, 284-303.
Organisms: Macropus eugenii desmarest
Protein: tammar wallaby
Substrates and products: CO2 + H2O -> H2CO3
Metals and ions: Co2+ (when added back to the apoenzyme in a 1:1 molar ratio or greater, the activity immediately returns to control level); Ni2+ (slight activation of the apoenzyme); Zinc (Zn2+, when added back to the apoenzyme in a 1:1 molar ratio or greater, the activity immediately returns to control level)
Inhibitors (-): dithiothreitol; p-hydroxymercuribenzoate; PCMB (reversible with 5 mM dithiothreitol)
KM: 2.67 mM for CO2
Source tissue: erythrocyte
Subunits: monomer (1 * 28200, carbonic anhydrase A, SDS-PAGE)
Molecular weight: 28200 Da (1 * 28200, carbonic anhydrase A, SDS-PAGE); 30700 Da (gel filtration)
Thermal stability: 55 °C (t1/2: more than 120 min)
Stability: dialysis against pyridine dicarboxylate, at 15°C, 98% loss of activity after 24 h
Storage: 4°C, stable for up to 1 year

Henkens, R.W.; Kitchell, B.B.; Lottich, S.C.; Stein, P.J.; Williams, T.J. Detection and characterization using circular dichroism and fluorescence spectroscopy of a stable intermediate conformation formed in the denaturation of bovine carbonic anhydrase with guanidinium chloride (1982), Biochemistry, 21, 5918-5923.
Organisms: Bos taurus
Substrates and products: CO2 + H2O -> H2CO3
Stability: denaturation with guanidinium chloride

Whitney, P.L.; Briggle, T.V. Membrane-associated carbonic anhydrase purified from bovine lung (1982), J. Biol. Chem., 257, 12056-12059.
Organisms: Bos taurus
Substrates and products: CO2 + H2O -> H2CO3
Inhibitors (-): acetazolamide
Localisation: membrane (associated)
Source tissue: lung
Post-translational modification: side-chain modification (at least 20% carbohydrate, contains glucosamine, galactose and sialic acid)
Subunits: x * 53000, SDS-PAGE
Molecular weight: 53000 Da (x * 53000, SDS-PAGE)
Stability: 4°C, 1% SDS, stable for several weeks

Nishita, T.; Deutsch, H.F. Isolation of equine muscle carbonic anhydrase in crystalline form (1981), Biochem. Biophys. Res. Commun., 103, 573-580.
Organisms: Equus caballus
Substrates and products: CO2 + H2O -> H2CO3
Source tissue: muscle
Subunits: x * 27000, SDS-PAGE
Molecular weight: 27000 Da (x * 27000, SDS-PAGE)

Carter, N.; Batten, J.; Jackson, M.; Jeffery, S.; Moyle, S. The initial stage in the dehydrogenation of dihydrodiols (1981), Biochem. Soc. Trans., 9, 73.
Organisms: Homo sapiens, Rattus norvegicus
Protein: carbonic anhydrase III [Rattus norvegicus]
Substrates and products: CO2 + H2O -> H2CO3 [Homo sapiens, Rattus norvegicus]
Metals and ions: Zinc [Rattus norvegicus]
Source tissue: blood (lysate contains carbonic anhydrase I, II and III) [Rattus norvegicus]; brown adipose tissue (contains carbonic anhydrase I, III and III) [Rattus norvegicus]; heart (contains carbonic anhydrase I, II and III) [Rattus norvegicus]; kidney [Homo sapiens]; kidney (contains carbonic anhydrase type I and II) [Rattus norvegicus]; liver (contains carbonic anhydrase I, II and III. Male livers contain about 5times more carbonic anhydrase II than females) [Rattus norvegicus]; liver (carbonic anhydrase III is absent from human liver) [Homo sapiens]; muscle (skeletal muscle) [Rattus norvegicus]; muscle (slow-fibre type and fast-fibre type. Slow-fibre type muscle contains carbonic anhydrase I, II and III. Fast-fibre type muscle contains carbonic anhydrase I and II) [Rattus norvegicus]; prostate gland (contains carbonic anhydrase I, II and III) [Rattus norvegicus]; testis (contains carbonic anhydrase I, II and III) [Rattus norvegicus]; white adipose tissue (contains carbonic anhydrase I, III and III) [Rattus norvegicus]

Bundy, H.F.; Cote, S. Purification and properties of carbonic anhydrase from Chlamydomonas reinhardii (1980), Phytochemistry, 19, 2531-2534.
Organisms: Chlamydomonas reinhardtii
Substrates and products: CO2 + H2O -> H2CO3; weak esterase activity with p-nitrophenyl acetate
Metals and ions: Zinc (enzyme contains 1 gatom of zinc per 27000 MW monomer)
Inhibitors (-): acetazolamide
Molecular weight: 165000 Da (native PAGE)

Sanyal, G.; Pessah, N.I.; Maren, T.H. Kinetics and inhibition of membrane-bound carbonic anhydrase from canine renal cortex (1981), Biochim. Biophys. Acta, 657, 128-137.
Organisms: Canis lupus familiaris
Protein: Mongrel dog
Substrates and products: CO2 + H2O -> H2CO3
Inhibitors (-): acetazolamide; benzolamide; chlorzolamide; ethoxyzolamide; I- (KI); methazolamide; NaCl; OCN- (i.e. cyanate, , KOCN); SCN-; sulfanilamide
Localisation: membrane (bound); microsome
Source tissue: kidney (cortex)

Carlsson, U.; Kjellström, B.; Antonsson, B. Purification and properties of cyclostome carbonic anhydrase from erythrocytes of hagfish (1980), Biochim. Biophys. Acta, 612, 160-170.
Organisms: Myxine glutinosa
Substrates and products: CO2 + H2O -> H2CO3; esterase activity with p-nitrophenyl acetate
Metals and ions: Zinc (essential for activity)
Inhibitors (-): acetazolamide
Source tissue: erythrocyte
Molecular weight: 28500 Da (gel filtration)
Stability: 0.8 M guanidinium chloride, 24 h, 50% inactivation

Fernley, R.T.; Wright, R.D.; Coghlan, J.P. A novel carbonic anhydrase from the ovine parotid gland (1979), FEBS Lett., 105, 299-302.
Organisms: Ovis aries
Protein: Merino sheep
Substrates and products: CO2 + H2O -> H2CO3
Inhibitors (-): 2-sulfonamido-1,3,4-thiadiazole-5-benzene sulfonamide; acetazolamide; N3-
Source tissue: brain; kidney; liver; parotid gland; stomach
Molecular weight: 30000 Da (kidney, brain, liver, stomach, gel filtration); 238000 Da (gel filtration)

Koester, M.K.; Noltmann, E.A. Unique conformational properties of muscle carbonic anhydrase III as demonstrated by circular dichroism spectrometry (1979), Biochemistry, 18, 343-348.
Organisms: Oryctolagus cuniculus
Substrates and products: CO2 + H2O -> H2CO3
Source tissue: erythrocyte (anhydrase I and II); muscle (carbonic anhydrase III)
pH stability: 5-11 (carbonic anhydrase II holoenzyme is stable)

Carter, M.J. Carbonic anhydrase: isoenzymes, properties, distribution, and functional significance (1972), Biol. Rev., 47, 465-513.
Organisms: Bos taurus, Cavia porcellus, Homo sapiens, Oryctolagus cuniculus, Petroselinum crispum, Rattus norvegicus, Mammalia
Protein: two distinct kinds of isoenzymes: high activity carbonic anhydrase and low activity carbonic anhydrase [Mammalia]
Substrates and products: CO2 + H2O -> H2CO3 [Cavia porcellus, Mammalia, Homo sapiens, Rattus norvegicus, Bos taurus, Oryctolagus cuniculus, Petroselinum crispum]
KM: 3 mM for CO2 (25°C, pH 7.05, low activity carbonic anhydrase) [Homo sapiens]; 4 mM for CO2 (25°C, pH 7.0, low activity carbonic anhydrase) [Homo sapiens]; 6 mM for CO2 (0°C, pH 7.0, high activity carbonic anhydrase) [Oryctolagus cuniculus]; 8 mM for CO2 (0°C, pH 7.0, high activity carbonic anhydrase) [Homo sapiens]; 8 mM for CO2 (25°C, pH 7.07, high activity carbonic anhydrase) [Petroselinum crispum]; 9 mM for CO2 (25°C, pH 7.0, low activity carbonic anhydrase) [Rattus norvegicus]; 9 mM for CO2 (0.5°C, pH 7.1, high activity carbonic anhydrase) [Bos taurus]; 9 mM for CO2 (25°C, pH 7.0, high activity carbonic anhydrase) [Homo sapiens]; 10 mM for CO2 [Homo sapiens]; 10 mM for CO2 (0°C, pH 7.2, high activity carbonic anhydrase) [Cavia porcellus]; 11 mM for CO2 (0°C, pH 7.0, high activity carbonic anhydrase) [Rattus norvegicus]; 12 mM for CO2 (25°C, pH 7.0, high activity carbonic anhydrase) [Bos taurus]; 14 mM for CO2 (25°C, pH 7.05, high activity carbonic anhydrase) [Homo sapiens]; 21 mM for CO2 (25°C, pH 7.2, low activity carbonic anhydrase) [Bos taurus]; 22 mM for CO2 [Homo sapiens]; 22 mM for CO2 (0°C, pH 7.2, low activity carbonic anhydrase) [Cavia porcellus]; 27 mM for CO2 (0°C, pH 7.0, low activity carbonic anhydrase) [Oryctolagus cuniculus]
Source tissue: cecum (mucosa) [Cavia porcellus, Mammalia]; choroid plexus [Mammalia]; erythrocyte [Cavia porcellus, Mammalia, Homo sapiens, Bos taurus, Oryctolagus cuniculus]; eye (retina, lens, ciliary body) [Mammalia]; gall bladder [Mammalia]; gall bladder (mucosa) [Cavia porcellus]; glia [Mammalia]; ileum (mucosa) [Cavia porcellus]; jejunum (mucosa) [Cavia porcellus]; prostate gland [Mammalia, Rattus norvegicus]; right colon mucosa [Cavia porcellus, Mammalia]; rumen epithelium [Mammalia]; salivary gland [Mammalia]; stomach (gastric mucosa) [Cavia porcellus, Mammalia]; uterine endometrium [Mammalia]

Pocker, Y.; Miksch, R.R. Plant carbonic anhydrase. Properties and bicarbonate dehydration kinetics (1978), Biochemistry, 17, 1119-1125.
Organisms: Spinacia oleracea
Substrates and products: CO2 + H2O -> H2CO3
KM: influence of buffer composition and pH on the Km-value
kcat: influence of buffer composition and pH on the turnover-number

Kandel, M.; Gornall, A.G.; Cybulsky, D.L.; Kandel, S.I. Carbonic anhydrase from spinach leaves. Isolation and some chemical properties (1978), J. Biol. Chem., 253, 679-685.
Organisms: Spinacia oleracea
Substrates and products: CO2 + H2O -> H2CO3
Metals and ions: Zinc (contains 1 gatom of zinc per subunit)
Source tissue: leaf
Subunits: octamer (8 * 26000, SDS-PAGE)
Molecular weight: 26000 Da (8 * 26000, SDS-PAGE); 212000 Da (gel filtration)
Storage: -14°C, enzyme as a suspension in saturated (NH4)2SO4 containing 0.02 M sodium phosphate buffer, 0.1 M NaCl and 0.001 M EDTA, pH 6.8, stable for 2 months

Holmes, R.S. Purification, molecular properties and ontogeny of carbonic anhydrase isozymes. Evidence for A, B and C isozymes in avian and mammalian tissues (1977), Eur. J. Biochem., 78, 511-520.
Organisms: Gallus gallus, Ovis aries
Protein: ovis aries [Ovis aries]
Substrates and products: CO2 + H2O -> H2CO3 [Gallus gallus, Ovis aries]
Metals and ions: Zinc [Gallus gallus]; Zinc (contains 0.81 gatom of zinc per mol of enzyme, carbonic anhydrase A) [Ovis aries]
Inhibitors (-): acetazolamide (carbonic anhydrase A is 100times less sensitive than carbonic anhydrase C; carbonic anhydrase A is completely inhibited at 1 mM, carbonic anhydrase C is completely inhibited at 0.01 mM) [Gallus gallus]; acetazolamide [Ovis aries]
Source tissue: cecum (carbonic anhydrase appears within 2 days of birth) [Gallus gallus]; erythrocyte (carbonic anhydrase B and C) [Gallus gallus, Ovis aries]; intestine (carbonic anhydrase B and C) [Gallus gallus, Ovis aries]; muscle (carbonic anhydrase A) [Gallus gallus, Ovis aries]
Subunits: x * 30000, carbonic anhydrase A, B and C, SDS-PAGE [Gallus gallus]; monomer [Gallus gallus]; monomer (1 * 34000, SDS-PAGE) [Ovis aries]
Molecular weight: 30000 Da (x * 30000, carbonic anhydrase A, B and C, SDS-PAGE) [Gallus gallus]; 34000 Da (carbonic anhydrase A, gel filtration) [Ovis aries]

Wistrand, P.J.; Wählstrand, T. Rat renal and erythrocyte carbonic anhydrases. Purification and properties (1977), Biochim. Biophys. Acta, 481, 712-721.
Organisms: Rattus norvegicus
Substrates and products: CO2 + H2O -> H2CO3
Inhibitors (-): sulfanilamide
Source tissue: erythrocyte (contains 2 major forms of enzyme: high-activity type and low-activity type); kidney (contains one high-activity form)
Molecular weight: 25700 Da (kidney enzyme, equilibrium sedimentation); 29000 Da (erythrocyte enzyme forms, gel filtration)

Drescher, D.G. Purification of a carbonic anhydrase from the inner ear of the guinea pig (1977), Proc. Natl. Acad. Sci. USA, 74, 892-896.
Organisms: Cavia porcellus
Substrates and products: CO2 + H2O -> H2CO3
Inhibitors (-): acetazolamide (complete inhibition above 0.01 mM)
Source tissue: inner ear (membraneous lateral wall, stria vascularis, spiral ligament, spiral prominence, outer sulcus)
Molecular weight: 30000 Da (gel filtration)

Deutsch, H.F.; Jabusch, J.R.; Lin, K.T.D. Purification and properties of a polymorphic high activity equine erythrocyte carbonic anhydrase (1977), J. Biol. Chem., 252, 555-559.
Organisms: Equus caballus
Substrates and products: CO2 + H2O -> H2CO3
Source tissue: erythrocyte (carbonic anhydrase C2, differs from the usual C1 form by having a Cys replacement for Arg at residue 180)
Crystal structure: carboxamidomethyl derivative

Walk, R.A.; Metzner, H. [Purification and characterization of chloroplast carbonate dehydratase from leaves of Lactuca sativa (author s transl) (1975), Hoppe-Seyler's Z. Physiol. Chem., 356, 1733-1741.
Organisms: Lactuca sativa
Protein: a high-MW enzyme form and a low-MW enzyme form
Substrates and products: CO2 + H2O -> H2CO3
Metals and ions: Zinc (contains 5-6 gatom of zinc per mol of hexamer)
Inhibitors (-): acetazolamide (isoenzyme I); CN- (i.e. cyanide, , isoenzyme I); K3[Fe(CN)6] (isoenzyme I); K4[Fe(CN)6] (isoenzyme I); N3- (NaN3, isoenzyme 1); NO3- (isoenzyme I)
Localisation: chloroplast (isoenzyme I)
Source tissue: leaf
Subunits: hexamer (6 * 34000, isoenzyme I, SDS-PAGE)
Molecular weight: 34000 Da (6 * 34000, isoenzyme I, SDS-PAGE); 195000 Da (isoenzyme I, gel filtration)

Carter, N.; Auton, J. Characterisation of carbonic anhydrases from tissues of the cat (1975), Biochim. Biophys. Acta, 410, 220-228.
Organisms: Canis lupus familiaris, Felis catus
Substrates and products: CO2 + H2O -> H2CO3 [Canis lupus familiaris, Felis catus]; p-nitrophenyl phosphatase [Canis lupus familiaris, Felis catus]; esterase activity with umbelliferone acetate [Canis lupus familiaris, Felis catus]; esterase activity with fluorescein diacetate, erythrocyte carbonic anhydrase II, no activity with cat caecum enzyme and erythrocyte carbonic anhydrase I [Canis lupus familiaris, Felis catus]
Source tissue: cecum (mucosa) [Felis catus]; cecum (low activity isoenzyme carbonic anhydrase I) [Felis catus]; erythrocyte [Canis lupus familiaris]; erythrocyte (low activity isoenzyme carbonic anhydrase I) [Felis catus]; erythrocyte (contains only the high activity isoenzyme carbonic anhydrase II) [Felis catus]; liver (low activity isoenzyme carbonic anhydrase I) [Felis catus]; spleen (low activity isoenzyme carbonic anhydrase I) [Felis catus]

Wistrand, P.J.; Lindahl, S.; Wählstrand, T. Human renal carbonic anhydrase. Purification and properties (1975), Eur. J. Biochem., 57, 189-195.
Organisms: Homo sapiens
Substrates and products: CO2 + H2O <=> H2CO3; H2CO3 <=> CO2 + H2O
KM: 2.6 mM for CO2 (erythrocytes, carbonic anhydrase B); 11.9 mM for CO2 (erythrocytes, carbonic anhydrase C); 13.4 mM for CO2 (kidney enzyme); 48.4 mM for H2CO3 (erythrocytes, carbonic anhydrase B); 54.6 mM for H2CO3 (kidney enzyme); 73.8 mM for H2CO3 (erythrocyte, carbonic anhydrase C)
Localisation: cytoplasm
Source tissue: kidney

Osborne, W.R.A.; Tashian, R.E. An improved method for the purification of carbonic anhydrase isozymes by affinity chromatography (1975), Anal. Biochem., 64, 297-303.
Organisms: Homo sapiens
Substrates and products: CO2 + H2O -> H2CO3
Source tissue: erythrocyte
Purification: improved method for the purification of the carbonic anhydrase isozymes by affinity chromatography

Soliman, M.H.; Kluh, I. Isolation of carbonic anhydrase from dog erythrocytes and determination of its N-terminal amino-acid sequence (1974), Eur. J. Biochem., 44, 611-615.
Organisms: Canis lupus familiaris
Substrates and products: CO2 + H2O -> H2CO3
Source tissue: erythrocyte
Molecular weight: 28500 Da (gel filtration)

Atkins, C.A. Occurence and some properties of carbonic anhydrases from legume root nodules (1974), Phytochemistry, 13, 93-98.
Organisms: Bos taurus, Glycine max, Lupinus sp., Medicago sativa, Melilotus sp., Phaseolus vulgaris, Pisum sativum, Trifolium repens, Vicia faba, Vicia sativa
Substrates and products: CO2 + H2O -> H2CO3 [Phaseolus vulgaris, Vicia faba, Vicia sativa, Lupinus sp., Bos taurus, Pisum sativum, Glycine max, Medicago sativa, Trifolium repens, Melilotus sp.]
Source tissue: leaf [Phaseolus vulgaris, Vicia faba, Vicia sativa, Lupinus sp., Pisum sativum, Glycine max, Medicago sativa, Trifolium repens, Melilotus sp.]; root nodule [Phaseolus vulgaris, Vicia sativa, Lupinus sp., Pisum sativum, Glycine max, Medicago sativa, Trifolium repens, Melilotus sp.]; root nodule (over 99% of the nodule enzyme is located outside the bacteroids) [Vicia faba]

Carlsson, U.; Hannestad, U.; Lindskog, S. Purification and some properties or erythrocyte carbonic anhydrase from the European moose (1973), Biochim. Biophys. Acta, 327, 515-527.
Organisms: Alces alces
Protein: european moose
Substrates and products: CO2 + H2O -> H2CO3
Metals and ions: Zinc (the major enzyme form contains 1 gatom of zinc per 30000 Da enzyme, the minor enzyme form contains 1.09 gatom of zinc per 30000 Da enzyme)
Source tissue: erythrocyte (two enzyme forms)
Molecular weight: 27500 Da (gel filtration)

Pocker, Y.; Ng, J.S.Y. Plant carbonic anhydrase. Properties and carbon dioxide hydration kinetics (1973), Biochemistry, 12, 5127-5134.
Organisms: Spinacia oleracea
Substrates and products: CO2 + H2O -> H2CO3
Inhibitors (-): 5-acetamido-1,3,4-thiadiazole-2-sulfonamide; N3-
KM: influence of pH and buffer composition on Km-values
Subunits: hexamer (6 * 30000, SDS-PAGE)
Molecular weight: 30000 Da (6 * 30000, SDS-PAGE)

Bernstein, R.S.; Schraer, R. Purification and properties of an avian carbonic anhydrase from the erythrocytes of Gallus domesticus (1972), J. Biol. Chem., 247, 1306-1322.
Organisms: Gallus gallus
Substrates and products: CO2 + H2O -> H2CO3; esterase activity with p-nitrophenyl acetate
Metals and ions: Zinc (contains 1 gatom of tightly bound zinc per molecule)
Inhibitors (-): acetazolamide (inhibits CO2 hydration and esterase activity); PCMB
Source tissue: erythrocyte
Subunits: monomer (1 * 30000, SDS-PAGE)
Molecular weight: 28000 Da (equilibrium sedimentation); 30000 Da (1 * 30000, SDS-PAGE)
pH stability: 4 (half-life: less than 5 h); 5-8 (stable for about 1 week, in presence of dithiothreitol or mercaptoethanol); 10 (half-life: 50 h)

Brundell, J.; Falkbring, S.O.; Nyman, P.O. Carbonic anhydrase from Neisseria sicca, strain 6021. II. Properties of the purified enzyme (1972), Biochim. Biophys. Acta, 284, 311-323.
Organisms: Neisseria sicca, Neisseria sicca 6021
Substrates and products: CO2 + H2O -> H2CO3 [Neisseria sicca, Neisseria sicca 6021]; weak esterase activity with p-nitrophenyl acetate [Neisseria sicca, Neisseria sicca 6021]
Metals and ions: Zinc (contains 0.92 zinc ions per protein molecule with 28600 Da) [Neisseria sicca]
Inhibitors (-): 4-iodobenzenesulfonamide [Neisseria sicca]; acetazolamide [Neisseria sicca]; chlorothiazide [Neisseria sicca]; dichlorophenamide [Neisseria sicca]; ethoxyzolamide [Neisseria sicca]; p-toluenesulfonamide [Neisseria sicca]; sulfanilamide [Neisseria sicca]
Molecular weight: 28600 Da (equilibrium sedimentation) [Neisseria sicca]; 30000 Da (gel filtration) [Neisseria sicca]

Brundell, L.A.; Falkbring, S.O.; Nyman, P.O. Carbonic anhydrase from Neisseria sicca, strain 6021. I. Bacterial growth and purification of the enzyme (1972), Biochim. Biophys. Acta, 284, 298-310.
Organisms: Neisseria sicca, Neisseria sicca 6021
Substrates and products: CO2 + H2O -> H2CO3 [Neisseria sicca, Neisseria sicca 6021]
pH stability: 5.5-8.5 (8-10°C, moderate ionic strength, stable) [Neisseria sicca]

Deutsch, H.F. Isolation in crystalline form and properties of six horse erythrocyte carbonic anhydrases (1972), J. Biol. Chem., 247, 4499-4502.
Organisms: Equus caballus
Substrates and products: CO2 + H2O -> H2CO3
Source tissue: erythrocyte (5 isozymes of the low activity B type)

Lin, K.T.D.; Deutsch, H.F. Human carbonic anhydrases. 8. Isolation and characterization of polymorphic form of a C type isozyme (1972), J. Biol. Chem., 247, 3761-3766.
Organisms: Homo sapiens
Protein: American Negroes
Substrates and products: CO2 + H2O -> H2CO3
Source tissue: erythrocyte (carbonic anhydrase H differs from carbonic anhydrase C in having an Asp rather than Asn at a position 9 residues removed from the COOH-terminal end of the molecule)

Kisiel, W.; Graf, G. Purification and characterization of carbonic anhydrase from Pisum sativum (1972), Phytochemistry, 11, 113-117.
Organisms: Pisum sativum
Substrates and products: CO2 + H2O -> H2CO3
Metals and ions: Zinc (contains 6 mol of zinc per mol of enzyme)
Inhibitors (-): acetazolamide; HCO3- (substrate inhibition above 0.1 M); Hg2+; o-Iodosobenzoate; PCMB (0.25 mM, complete inhibition after 10 min)
KM: 30 mM for HCO3-
Source tissue: leaf
Subunits: hexamer (6 * 30000, SDS-PAGE)
Molecular weight: 30000 Da (6 * 30000, SDS-PAGE); 194000 Da (gel filtration, meniscus depletion equilibrium sedimentation, analytical ultracentrifugation)

Tanis, R.J.; Tashian, R.E. Purification and properties of carbonic anhydrase from sheep erythrocytes (1971), Biochemistry, 10, 4852-4858.
Organisms: Ovis aries
Substrates and products: CO2 + H2O -> H2CO3
Source tissue: erythrocyte (contain a single high-activity carbonic anhydrase)

Yachandra, V.; Powers, L.; Spiro, T.G. X-ray absorption spectra and the coordination number of Zn and Co carbonic anhydrase as a function of pH and inhibitor binding (1983), J. Am. Chem. Soc., 105, 6596-6604.
Organisms: Bos taurus
Substrates and products: CO2 + H2O -> H2CO3
Metals and ions: Co2+ (the Co2+-enzyme shows a definite propensity for five-coordination); Zinc (the Zn2+ enzyme remains essentially fourcoordinate in all its forms, although alterations in the K-edge shape imply differences in coordination geometry)
Inhibitors (-): acetate; acetazolamide; Cl-; CN-; HCO3-; imidazole; NO3-; OCN-; SCN-

Ren, X.; Jonsson, B.H.; Millqvist, E.; Lindskog, S. A comparison of the kinetic properties of native bovine muscle carbonic anhydrase and an activated derivative with modified thiol groups (1988), Biochim. Biophys. Acta, 953, 79-85.
Organisms: Bos taurus
Substrates and products: CO2 + H2O -> H2CO3
KM: influence of pH-value and buffer composition on Km-value on native enzyme and on an activated derivative with modified thiol groups
kcat: influence of pH-value and buffer composition and the native enzyme and on an activated derivative with modified thiol groups

Eriksson, M.; Karlsson, J.; Ramazanov, Z.; Gardström, P.; Samuelsson, G. Discovery of an algal mitochondrial carbonic anhydrase: molecular cloning and characterization of a low-CO2-induced polypeptide in Chlamydomonas reinhardtii (1996), Proc. Natl. Acad. Sci. USA, 93, 12031-12034.
Organisms: Chlamydomonas reinhardtii
Natural substrates and products: the enzyme is induced by low CO2 conditions, the enzyme probably has an important role in adaption of this algal cell to low CO2 conditions. A possible role for the mitochondrial enzyme might be to function as a pH stabilizer to prevent alkalinization of the mitochondrial matrix at the onset of photorespiration. The enzyme could also be involved in the diffusion and transport of inorganic carbon species within the mitochondrial matrix as well as their efflux
Substrates and products: CO2 + H2O -> H2CO3
Localisation: mitochondrion
Subunits: x * 20700, calculation from nucleotide sequence
Molecular weight: 20700 Da (x * 20700, calculation from nucleotide sequence)
Cloning: carbonic anhydrase is encoded by at least two genes